epsilon-Rhodomycinone (cpd09177) in ModelSEED biochemistry

formula C22H20O9, charge 0, mass 428.0; SMILES CC[C@@]1(O)C[C@H](O)C2=C(C(=O)c3c(c(O)c4c(O)cccc4c3O)C2=O)[C@H]1C(=O)OC; InChIKey XGELILMUDRQRDK-GOSXWKPOSA-N

Synonyms: E-Rhodomycinone; NSC 196524; Rhodomycinone; methyl (1R,2R,4S)-2-ethyl-2,4,5,7,12-pentahydroxy-6,11-dioxo-1,2,3,4,6,11-hexahydrotetracene-1-carboxylate

KEGG C12425; MetaCyc CPD-13972; ChEBI 75291

Formed in:
- Aklavinone => epsilon-Rhodomycinone (rxn04515, EC 1.14.13.-)
- epsilon-Rhodomycin T => epsilon-Rhodomycinone (rxn16177)
- NADPH + O2 + H+ + Aklavinone => H2O + NADP + epsilon-Rhodomycinone (rxn39750, EC 1.14.13.180)
Consumed in:
- epsilon-Rhodomycinone + dTDP-beta-L-daunosamine <=> H+ + dTDP + Rhodomycin D (rxn04516, EC 2.4.1.-)
- H2O + epsilon-Rhodomycinone <=> H+ + Methanol + 15-demethoxy-epsilon-rhodomycinone (rxn43070, EC 3.1.1.95)
- NADP + epsilon-Rhodomycinone <=> NADPH + H+ + maggiemycin (rxn43939)